One subsystem of Escherichia coli str. B substr. BL21(DE3) (BioModels MODEL2408040002), a genome-scale metabolic model of Escherichia coli: 14 reactions and 27 genes.
The model assigns no subsystems; reactions are grouped by the KEGG pathway of their KEGG reaction, so a group may be only a fragment of its pathway.

1. Methylglyoxal synthase, EC 4.2.3.3
   Dihydroxyacetone phosphate → Methylglyoxal + Phosphate  (cytosol)
   Genes: mgsA [ECD_00967]

2. Aldose reductase (methylglyoxal), EC 1.1.1.-
   H+ + Methylglyoxal + NADPH → Acetol cytosol + NADP+  (cytosol)
   Genes: yeaE [ECD_01750] or dkgA [ECD_02885] or dkgB [ECD_00200] or gpr [ECD_02876]

3. L-Lactaldehyde:NADP+ 1-oxidoreductase, EC 1.1.1.283, 1.2.1.49
   H+ + Methylglyoxal + NADPH → L-Lactaldehyde + NADP+  (cytosol)

4. Acetyl-CoA carboxylase, EC 6.4.1.2
   Acetyl-CoA + ATP + Bicarbonate → ADP + H+ + Malonyl CoA + Phosphate  (cytosol)
   Genes: accC [ECD_03114] and accD [ECD_02241] and accB [ECD_03113] and accA [ECD_00183]

5. Acetyl-CoA:acetoacetyl-CoA transferase, EC 2.8.3.8, 2.8.3.9
   Acetoacetate + Acetyl-CoA → Acetoacetyl-CoA + Acetate  (cytosol)
   Genes: (atoA [ECD_02149] and atoD [ECD_02148]) or ydiF [ECD_01663]

6. Acetyl-CoA C-acetyltransferase, EC 2.3.1.9
   2 Acetyl-CoA ⇌ Acetoacetyl-CoA + CoA  (cytosol)
   Genes: fadI [ECD_02266] or atoB [ECD_02151] or fadA [ECD_03736]

7. 2-Oxobutanoate formate lyase, EC 2.3.1.-, 2.3.1.54
   2-Oxobutanoate + CoA → Formate + Propanoyl-CoA  (cytosol)
   Genes: (pflA [ECD_00906] and pflB [ECD_00907]) or (pflB [ECD_00907] and pflA [ECD_00906] and grcA [ECD_02473]) or (pflA [ECD_00906] and tdcE [ECD_02981])

8. Phosphate acetyltransferase, EC 2.3.1.222, 2.3.1.8
   Phosphate + Propanoyl-CoA → CoA + Propanoyl phosphate  (cytosol)
   Genes: pta [ECD_02222]

9. 2-methylcitrate synthase, EC 2.3.3.5
   H2O + Oxaloacetate + Propanoyl-CoA → 2-Methylcitrate + CoA + H+  (cytosol)
   Genes: prpC [ECD_00287]

10. 2-methylcitrate dehydratase, EC 4.2.1.79
   2-Methylcitrate → Cis-2-Methylaconitate + H2O  (cytosol)
   Genes: prpD [ECD_00288]

11. 2-methylisocitrate dehydratase, EC 4.2.1.99
   Cis-2-Methylaconitate + H2O ⇌ Methylisocitrate  (cytosol)
   Genes: acnB [ECD_00117]

12. Methylisocitrate lyase, EC 4.1.3.30
   Methylisocitrate ⇌ Pyruvate + Succinate  (cytosol)
   Genes: prpB [ECD_00286]

13. Succinyl-CoA synthetase (ADP-forming), EC 6.2.1.5
   ATP + CoA + Succinate ⇌ ADP + Phosphate + Succinyl-CoA  (cytosol)
   Genes: sucD [ECD_00688] and sucC [ECD_00687]

14. Methylmalonyl-CoA decarboxylase, EC 4.1.1.41, 4.1.1.9
   H+ + (S)-Methylmalonyl-CoA → CO2 + Propanoyl-CoA  (cytosol)
   Genes: scpB [ECD_02750]

Subsystem: Propanoate metabolism